Glycine biosynthesis in Bacillus thuringiensis subsp. konkukian (strain 97-27)

Class: Amino-acid biosynthesis

Sub-pathway: glycine from L-serine
Step 1 of 1: Serine hydroxymethyltransferase, gene glyA (BT9727_4998), UniProt Q6HAW9, EC 2.1.2.1
  (6R)-5,10-methylene-5,6,7,8-tetrahydrofolate + glycine + H2O = (6S)-5,6,7,8-tetrahydrofolate + L-serine [RHEA:15481]
  Cofactors: pyridoxal 5'-phosphate
  Location: Cytoplasm
  Function: Catalyzes the reversible interconversion of serine and glycine with tetrahydrofolate (THF) serving as the one-carbon carrier. This reaction serves as the major source of one-carbon groups required for the biosynthesis of purines, thymidylate, methionine, and other important biomolecules. Also exhibits THF-independent aldolase activity toward beta-hydroxyamino acids, producing glycine and aldehydes, via a retro-aldol mechanism.
  Evidence for the pathway: by sequence model
